Malonyl-CoA biosynthesis in Bos taurus (Bovine)

Class: Lipid metabolism

Sub-pathway: malonyl-CoA from acetyl-CoA
Step 1 of 1: Acetyl-CoA carboxylase 1, gene ACACA, UniProt Q9TTS3, EC 6.4.1.2
  hydrogencarbonate + acetyl-CoA + ATP => malonyl-CoA + ADP + phosphate + H(+) [RHEA:11308]
  Cofactors: Mg(2+), Mn(2+), biotin
  Regulation: Inhibited by phosphorylation (By similarity). Citrate promotes oligomerization of the protein into filaments that correspond to the most active form of the carboxylase (By similarity).
  Location: Cytoplasm, cytosol
  Function: Cytosolic enzyme that catalyzes the carboxylation of acetyl-CoA to malonyl-CoA, the first and rate-limiting step of de novo fatty acid biosynthesis. This is a 2 steps reaction starting with the ATP-dependent carboxylation of the biotin carried by the biotin carboxyl carrier (BCC) domain followed by the transfer of the carboxyl group from carboxylated biotin to acetyl-CoA.
  Evidence for the pathway: by similarity
